MNXR147653: Coenzyme A:oxidized-glutathione oxidoreductase

Reaction: sulfate + L-cystine = S-sulfocysteine + L-cysteine
Not balanced or not checked.
Compounds:
- sulfate (MNXM58; chebi:16189), O4S, charge -2, SMILES O=S(=O)([O-])[O-]
- L-cystine (MNXM927; chebi:35491), C6H12N2O4S2, charge 0, SMILES [NH3+][C@@H](CSSC[C@H]([NH3+])C(=O)[O-])C(=O)[O-]
- S-sulfocysteine (MNXM732926; seedM:cpd03456)
- L-cysteine (MNXM738068; chebi:35235), C3H7NO2S, charge 0, SMILES [NH3+][C@@H](CS)C(=O)[O-]
EC numbers: 1.8.4.3 (glutathione--CoA-glutathione transhydrogenase)

The same reaction in each source database:
- ModelSEED rxn01736 (Coenzyme A:oxidized-glutathione oxidoreductase; R02409): Sulfate + L-Cystine = L-Cysteine + S-sulfocysteine
